adrenal.cortex
Organism: Homo sapiens
Source: TFcensus, tissue

Members (27):
1. CREM, EGR1, EGR3, ETV1, ETV5, FOSB, FOSL2, FOXK2, GATA6, HOXA5, LEF1, MAFF, MEIS1, NFIC, NFIL3, NR1H4, NR4A1, NR4A2, NR4A3, PBX3, PEG3, PLAGL1, SREBF1, TBX3, VDR, ZIM2, ZNF331